BRMS1: pathway-derived functional interactions
Reactome functional interaction network. Organism: Homo sapiens.

BRMS1 is functionally linked, without direction, to [same complex, same reaction] ARID4A, ARID4B, HDAC1, HDAC2, RBBP4, RBBP7, SAP18, SAP30, SAP30L, SUDS3.
BRMS1 is functionally linked, without direction, to [same reaction] CHD3, CHD4, HMG20B, KDM1A, MBD3, MTA1, MTA2, MTA3, PHF21A, RCOR1, REST.